Diethyl Pyrocarbonate
Mus musculus, Comparative Toxicogenomics Database, MeSH D004047

Interactions in context:
- Diethyl Pyrocarbonate inhibits the reaction [SLC22A12 protein results in increased uptake of p-Aminohippuric Acid] (PMID 15284287)
